Curated chemical-gene interactions, Comparative Toxicogenomics Database
Organism: Gallus gallus

Interactions in context:
- the compound inhibits the reaction [Estradiol results in increased expression of APOV1 mRNA] (PMID 26452509)
- the compound inhibits the reaction [Estradiol results in increased expression of APOV1 protein] (PMID 26452509)
- the compound results in decreased stability of and results in increased degradation of APOV1 mRNA (PMID 9260869)
- the compound inhibits the reaction [[6-fluorotestosterone co-treated with Norgestrel] binds to and results in increased activity of AR protein] (PMID 33049310)
- the compound binds to and results in decreased activity of ESR1 protein (PMID 33049310)
- the compound inhibits the reaction [Estradiol results in increased expression of VTG2 mRNA] (PMID 26452509)
- the compound inhibits the reaction [Estradiol results in increased expression of VTG2 protein] (PMID 26452509)

Compound: Clomiphene (MeSH D002996)
